L-glutamate-5-semialdehyde N-acetyltransferase
EC 2.3.1.271
Class: Transferases > Acyltransferases > Transferring groups other than aminoacyl groups
Systematic name: acetyl-CoA:L-glutamate-5-semialdehyde N-acetyltransferase
Also called: MPR1 (gene name); MPR2 (gene name)

[Reaction]
acetyl-CoA + L-glutamate 5-semialdehyde = CoA + N-acetyl-L-glutamate 5-semialdehyde

[Reactions in KEGG]
Acetyl-CoA + L-Glutamate 5-semialdehyde <=> CoA + N-Acetyl-L-glutamate 5-semialdehyde (R12085)

[Substrates]
acetyl-CoA; L-glutamate 5-semialdehyde

[Products]
CoA; N-acetyl-L-glutamate 5-semialdehyde

[Pathways]
Arginine and proline metabolism (map00330)
Metabolic pathways (map01100)
Biosynthesis of secondary metabolites (map01110)

[Comment]
The enzyme, characterized from the yeast Saccharomyces cerevisiae Sigma1278b, N-acetylates L-glutamate 5-semialdehyde, an L-proline biosynthesis/utilization intermediate, into N-acetyl-L-glutamate 5-semialdehyde, an intermediate of L-arginine biosynthesis, under oxidative stress conditions. Its activity results in conversion of L-proline to L-arginine, and reduction in the concentration of L-glutamate 5-semialdehyde and its equilibrium partner, (S)-1-pyrroline-5-carboxylate, which has been linked to production of reactive oxygen species stress. The enzyme also acts on (S)-1-acetylazetidine-2-carboxylate, a toxic L-proline analog produced by some plants, resulting in its detoxification and conferring resistance on the yeast.

[Orthologs]
L-glutamate-5-semialdehyde N-acetyltransferase (MRP, K22842)

[History]
EC 2.3.1.271 created 2018

[References]
Shichiri M et al. A novel acetyltransferase found in Saccharomyces cerevisiae Sigma1278b that detoxifies a proline analogue, azetidine-2-carboxylic acid. J Biol Chem 276:41998-2002 (2001) PMID:11555637
Nomura M and Takagi H. Role of the yeast acetyltransferase Mpr1 in oxidative stress: regulation of oxygen reactive species caused by a toxic proline catabolism intermediate. Proc Natl Acad Sci U S A 101:12616-21 (2004) PMID:15308773
Nishimura A et al. An antioxidative mechanism mediated by the yeast N-acetyltransferase Mpr1: oxidative stress-induced arginine synthesis and its physiological role. FEMS Yeast Res 10:687-98 (2010) PMID:20550582
Nishimura A et al. The proline metabolism intermediate Delta1-pyrroline-5-carboxylate directly inhibits the mitochondrial respiration in budding yeast. FEBS Lett 586:2411-6 (2012) PMID:22698729
Nasuno R et al. Structural and functional analysis of the yeast N-acetyltransferase Mpr1 involved in oxidative stress tolerance via proline metabolism. Proc Natl Acad Sci U S A 110:11821-6 (2013) PMID:23818613
